Reaction: L-phenylalanine + L-tyrosine = Phenylalanyl-Tyrosine + H2O
Mass and charge balanced.
Compounds:
- L-phenylalanine (MNXM741664; chebi:58095), C9H11NO2, charge 0, SMILES [NH3+][C@@H](CC1=CC=CC=C1)C(=O)[O-]
- L-tyrosine (MNXM76; chebi:58315), C9H11NO3, charge 0, SMILES [NH3+][C@@H](CC1=CC=C(O)C=C1)C(=O)[O-]
- Phenylalanyl-Tyrosine (MNXM744845; biggM:phetyr), C18H20N2O4, charge 0, SMILES N[C@H](CC1=CC=CC=C1)C(=O)N[C@@H](CC1=CC=C(O)C=C1)C(=O)O
- H2O (WATER; mnx:WATER), H2O, charge 0, SMILES [H]O[H]

The same reaction in each source database:
- BiGG: L-Phenylalanine + L-Tyrosine = H2O H2O + Phenylalanyl-Tyrosine
- VMH: Water + Phenylalanyl-Tyrosine => L-tyrosine + L-phenylalanine

Names: Metabolism (Formation/Degradation) of Phetyr

Source identifiers: BiGG PHETYRr, VMH PHETYRr
MetaNetX MNXR160678
